Curated chemical-gene interactions, Comparative Toxicogenomics Database (part 29 of 37)
Organism: Rattus norvegicus

- [the compound co-treated with Estradiol] results in increased expression of WSB1 mRNA (PMID 26496021)
- [the compound co-treated with Testosterone] results in increased expression of WSB1 mRNA (PMID 26496021)
- [the compound co-treated with Estradiol] results in decreased expression of WWC2 mRNA (PMID 26496021)
- [the compound co-treated with Estradiol] results in increased expression of XLR3A mRNA (PMID 26496021)
- [the compound co-treated with tributyltin] results in decreased expression of XPA mRNA (PMID 31129395)
- [the compound co-treated with bisphenol F co-treated with bisphenol S] results in decreased expression of XPNPEP3 mRNA (PMID 36041667)
- [the compound co-treated with bisphenol F co-treated with bisphenol S] results in increased expression of XRCC1 mRNA (PMID 36041667)
- [the compound co-treated with Estradiol] results in increased expression of YAE1 mRNA (PMID 26496021)
- [the compound co-treated with Estradiol] results in decreased expression of YARS1 mRNA (PMID 26496021)
- [the compound co-treated with bisphenol F co-treated with bisphenol S] results in decreased expression of YBEY mRNA (PMID 36041667)
- [the compound co-treated with Estradiol] results in increased expression of YBX2 mRNA (PMID 26496021)
- [Fructose co-treated with the compound] results in increased expression of YBX3 protein (PMID 26930160)
- [the compound co-treated with bisphenol F co-treated with bisphenol S] results in increased expression of YEATS4 mRNA (PMID 36041667)
- [the compound co-treated with bisphenol F co-treated with bisphenol S] results in increased expression of YIF1A mRNA (PMID 36041667)
- [the compound co-treated with Genistein] results in increased methylation of YKT6 gene (PMID 28505145)
- [the compound co-treated with bisphenol F co-treated with bisphenol S] results in decreased expression of YME1L1 mRNA (PMID 36041667)
- [the compound co-treated with bisphenol F co-treated with bisphenol S] results in increased expression of YWHAG mRNA (PMID 36041667)
- [the compound co-treated with bisphenol F co-treated with bisphenol S] results in decreased expression of YWHAH mRNA (PMID 36041667)
- [the compound co-treated with bisphenol F co-treated with bisphenol S] results in increased expression of ZBED4 mRNA (PMID 36041667)
- [the compound co-treated with bisphenol F co-treated with bisphenol S] results in increased expression of ZBED5 mRNA (PMID 36041667)
- [the compound co-treated with Diethylhexyl Phthalate co-treated with Dibutyl Phthalate] affects the methylation of ZBED5 promoter (PMID 23359474)
- [the compound co-treated with Genistein] results in increased methylation of ZBTB24 gene (PMID 28505145)
- [the compound co-treated with Testosterone] results in decreased expression of ZBTB24 mRNA (PMID 26496021)
- [the compound co-treated with Testosterone] results in decreased expression of ZBTB34 mRNA (PMID 26496021)
- [the compound co-treated with tributyltin] results in increased expression of ZBTB39 mRNA (PMID 31129395)
- [the compound co-treated with Estradiol] results in increased expression of ZBTB40 mRNA (PMID 26496021)
- [the compound co-treated with tributyltin] results in decreased expression of ZBTB7B mRNA (PMID 31129395)
- [the compound co-treated with Testosterone] results in decreased expression of ZC3HAV1L mRNA (PMID 26496021)
- [the compound co-treated with bisphenol F co-treated with bisphenol S] results in decreased expression of ZCCHC17 mRNA (PMID 36041667)
- [the compound co-treated with bisphenol F co-treated with bisphenol S] results in increased expression of ZCCHC8 mRNA (PMID 36041667)
- [the compound co-treated with Estradiol] results in increased expression of ZDHHC2 mRNA (PMID 26496021)
- [the compound co-treated with tributyltin] results in increased expression of ZDHHC2 mRNA (PMID 31129395)
- [the compound co-treated with bisphenol F co-treated with bisphenol S] results in decreased expression of ZDHHC21 mRNA (PMID 36041667)
- [the compound co-treated with Genistein] results in decreased methylation of ZEB1 gene (PMID 28505145)
- [the compound co-treated with bisphenol F co-treated with bisphenol S] results in decreased expression of ZEB2 mRNA (PMID 36041667)
- [the compound co-treated with bisphenol F co-treated with bisphenol S] results in decreased expression of ZFP160 mRNA (PMID 36041667)
- [the compound co-treated with Estradiol] results in decreased expression of ZFP169 mRNA (PMID 26496021)
- [the compound co-treated with Testosterone] results in increased expression of ZFP185 mRNA (PMID 26496021)
- [the compound co-treated with Genistein] results in increased methylation of ZFP275 gene (PMID 28505145)
- [the compound co-treated with tributyltin] results in increased expression of ZFP281 mRNA (PMID 31129395)
- [the compound co-treated with Estradiol] results in increased expression of ZFP287 mRNA (PMID 26496021)
- [the compound co-treated with tributyltin] results in increased expression of ZFP300 mRNA (PMID 31129395)
- [the compound co-treated with Testosterone] results in decreased expression of ZFP322A mRNA (PMID 26496021)
- [the compound co-treated with Genistein] results in decreased methylation of ZFP330 gene (PMID 28505145)
- [the compound co-treated with bisphenol F co-treated with bisphenol S] results in decreased expression of ZFP354A mRNA (PMID 36041667)
- [the compound co-treated with bisphenol F co-treated with bisphenol S] results in decreased expression of ZFP382 mRNA (PMID 36041667)
- [the compound co-treated with Testosterone] results in decreased expression of ZFP382 mRNA (PMID 26496021)
- [the compound co-treated with bisphenol F co-treated with bisphenol S] results in decreased expression of ZFP385A mRNA (PMID 36041667)
- [the compound co-treated with bisphenol F co-treated with bisphenol S] results in decreased expression of ZFP39 mRNA (PMID 36041667)
- [the compound co-treated with Testosterone] results in decreased expression of ZFP39 mRNA (PMID 26496021)
- [the compound co-treated with Estradiol] results in increased expression of ZFP40 mRNA (PMID 26496021)
- [the compound co-treated with bisphenol F co-treated with bisphenol S] results in decreased expression of ZFP428 mRNA (PMID 36041667)
- [the compound co-treated with bisphenol F co-treated with bisphenol S] results in decreased expression of ZFP446 mRNA (PMID 36041667)
- [the compound co-treated with Estradiol] results in decreased expression of ZFP462 mRNA (PMID 26496021)
- [the compound co-treated with Estradiol] results in decreased expression of ZFP469 mRNA (PMID 26496021)
- [the compound co-treated with Estradiol] results in increased expression of ZFP52 mRNA (PMID 26496021)
- [the compound co-treated with Genistein] results in decreased methylation of ZFP521 gene (PMID 28505145)
- [the compound co-treated with bisphenol F co-treated with bisphenol S] results in decreased expression of ZFP526 mRNA (PMID 36041667)
- [the compound co-treated with Estradiol] results in increased expression of ZFP534L2 mRNA (PMID 26496021)
- [the compound co-treated with bisphenol F co-treated with bisphenol S] results in decreased expression of ZFP575 mRNA (PMID 36041667)
- [the compound co-treated with bisphenol F co-treated with bisphenol S] results in increased expression of ZFP61 mRNA (PMID 36041667)
- [the compound co-treated with Testosterone] results in increased expression of ZFP654 mRNA (PMID 26496021)
- [the compound co-treated with bisphenol F co-treated with bisphenol S] results in decreased expression of ZFP668 mRNA (PMID 36041667)
- [the compound co-treated with Estradiol] results in increased expression of ZFP688 mRNA (PMID 26496021)
- [the compound co-treated with Testosterone] results in increased expression of ZFP688 mRNA (PMID 26496021)
- [the compound co-treated with bisphenol F co-treated with bisphenol S] results in decreased expression of ZFP7 mRNA (PMID 36041667)
- [the compound co-treated with Testosterone] results in decreased expression of ZFP711 mRNA (PMID 26496021)
- [the compound co-treated with tributyltin] results in decreased expression of ZFP74 mRNA (PMID 31129395)
- [the compound co-treated with Testosterone] results in decreased expression of ZFP775 mRNA (PMID 26496021)
- [the compound co-treated with bisphenol F co-treated with bisphenol S] results in decreased expression of ZFP777 mRNA (PMID 36041667)
- [the compound co-treated with bisphenol F co-treated with bisphenol S] results in decreased expression of ZFP791 mRNA (PMID 36041667)
- [the compound co-treated with tributyltin] results in increased expression of ZFP800 mRNA (PMID 31129395)
- [the compound co-treated with Genistein] results in increased methylation of ZFP819 gene (PMID 28505145)
- [the compound co-treated with bisphenol F co-treated with bisphenol S] results in decreased expression of ZFP9 mRNA (PMID 36041667)
- [the compound co-treated with Estradiol] results in increased expression of ZFP93 mRNA (PMID 26496021)
- [the compound co-treated with bisphenol F co-treated with bisphenol S] results in decreased expression of ZFP956 mRNA (PMID 36041667)
- [the compound co-treated with bisphenol F co-treated with bisphenol S] results in decreased expression of ZFTRAF1 mRNA (PMID 36041667)
- [the compound co-treated with bisphenol F co-treated with bisphenol S] results in decreased expression of ZG16B mRNA (PMID 36041667)
- [the compound co-treated with Estradiol] results in increased expression of ZIC2 mRNA (PMID 26496021)
- [the compound co-treated with bisphenol F co-treated with bisphenol S] results in increased expression of ZIC5 mRNA (PMID 36041667)
- [the compound co-treated with Diethylhexyl Phthalate co-treated with Dibutyl Phthalate] affects the methylation of ZIC5 promoter (PMID 23359474)
- [the compound co-treated with tributyltin] results in increased expression of ZKSCAN1 mRNA (PMID 31129395)
- [the compound co-treated with tributyltin] results in decreased expression of ZKSCAN7 mRNA (PMID 31129395)
- [the compound co-treated with tributyltin] results in decreased expression of ZMAT1 mRNA (PMID 31129395)
- [the compound co-treated with bisphenol F co-treated with bisphenol S] results in decreased expression of ZMYM3 mRNA (PMID 36041667)
- [the compound co-treated with bisphenol F co-treated with bisphenol S] results in increased expression of ZMYND10 mRNA (PMID 36041667)
- [the compound co-treated with bisphenol F co-treated with bisphenol S] results in decreased expression of ZNHIT1 mRNA (PMID 36041667)
- [the compound co-treated with bisphenol F co-treated with bisphenol S] results in increased expression of ZNHIT2 mRNA (PMID 36041667)
- [the compound co-treated with Testosterone] results in decreased expression of ZRSR2 mRNA (PMID 26496021)
- [the compound co-treated with bisphenol F co-treated with bisphenol S] results in decreased expression of ZSCAN26 mRNA (PMID 36041667)
- [the compound co-treated with bisphenol F co-treated with bisphenol S] results in decreased expression of ZSWIM8 mRNA (PMID 36041667)
- [the compound co-treated with bisphenol F co-treated with bisphenol S] results in decreased expression of ZWINT mRNA (PMID 36041667)

Effects on cell and tissue processes:
- [[the compound co-treated with naringin] results in increased positive regulation of hydrolase activity] which results in increased 5'-nucleotidase activity, in Penis (PMID 32428650)
- [the compound co-treated with NG-Nitroarginine Methyl Ester] results in increased 5'-nucleotidase activity, in Brain (PMID 32810514)
- the compound results in increased 5'-nucleotidase activity, in Brain (PMID 32810514)
- the compound results in increased 5'-nucleotidase activity, in Eye (PMID 32172062)
- [the compound results in increased positive regulation of hydrolase activity] which results in increased 5'-nucleotidase activity, in Penis (PMID 32428650)
- naringin inhibits the reaction [[the compound co-treated with NG-Nitroarginine Methyl Ester] results in increased 5'-nucleotidase activity], in Brain (PMID 32810514)
- naringin inhibits the reaction [the compound results in increased 5'-nucleotidase activity], in Brain (PMID 32810514)
- naringin inhibits the reaction [the compound results in increased 5'-nucleotidase activity], in Eye (PMID 32172062)
- naringin inhibits the reaction [[the compound results in increased positive regulation of hydrolase activity] which results in increased 5'-nucleotidase activity], in Penis (PMID 32428650)
- naringin inhibits the reaction [[NG-Nitroarginine Methyl Ester co-treated with the compound] results in increased 5'-nucleotidase activity], in Eye (PMID 32172062)
- naringin inhibits the reaction [[[NG-Nitroarginine Methyl Ester co-treated with the compound] results in increased positive regulation of hydrolase activity] which results in increased 5'-nucleotidase activity], in Penis (PMID 32428650)
- [[NG-Nitroarginine Methyl Ester co-treated with the compound co-treated with naringin] results in increased negative regulation of hydrolase activity] which results in decreased 5'-nucleotidase activity, in Penis (PMID 32428650)
- [NG-Nitroarginine Methyl Ester co-treated with the compound] results in increased 5'-nucleotidase activity, in Eye (PMID 32172062)
- [[NG-Nitroarginine Methyl Ester co-treated with the compound] results in increased positive regulation of hydrolase activity] which results in increased 5'-nucleotidase activity, in Penis (PMID 32428650)
- the compound results in decreased acetylcholine biosynthetic process, in Hippocampus (PMID 30761779)
- the compound results in decreased acetylcholine biosynthetic process, in Prefrontal Cortex (PMID 30761779)
- the compound results in increased acetylcholine metabolic process, in Brain (PMID 35648353)
- [the compound results in increased acetylcholine metabolic process] which results in decreased abundance of Acetylcholine, in Brain (PMID 35648353)
- the compound affects acetylcholinesterase activity, in Brain (PMID 34505250)
- Grape Seed Proanthocyanidins inhibits the reaction [the compound affects acetylcholinesterase activity], in Brain (PMID 34505250)
- the compound results in increased activation of phospholipase C activity, in Heart Ventricles, Muscle Cells (PMID 24140712)
- the compound results in increased activation of protein kinase A activity, in Heart Ventricles, Muscle Cells (PMID 24140712)
- 2-(4-morpholinyl)-8-phenyl-4H-1-benzopyran-4-one inhibits the reaction [the compound results in increased activation of protein kinase B activity], in Granulosa Cells, Cells, Cultured (PMID 30194976)
- 4-nonylphenol affects the reaction [the compound results in increased activation of protein kinase B activity], in Testis (PMID 30228064)
- the compound affects activation of protein kinase B activity, in Granulosa Cells, Cells, Cultured (PMID 30194976)
- [the compound co-treated with 4-nonylphenol] results in increased activation of protein kinase B activity, in Testis (PMID 30228064)
- the compound results in increased activation of protein kinase B activity, in Testis (PMID 27539358, 30228064)
- the compound results in increased activation of protein kinase B activity, in Myoblasts, Skeletal, Cell Line, Transformed (PMID 31536778)
- Calcitriol inhibits the reaction [the compound results in decreased activation of protein kinase B activity], in Granulosa Cells, Cells, Cultured (PMID 30194976)
- Estradiol inhibits the reaction [the compound results in decreased activation of protein kinase B activity], in Granulosa Cells, Cells, Cultured (PMID 30194976)
- the compound results in increased adipose tissue development, in Adipocytes (PMID 20019905)
- the compound results in increased adipose tissue development, in Adipose Tissue (PMID 31551937, 34165232)
- lithospermate B inhibits the reaction [the compound results in increased adipose tissue development], in Adipose Tissue (PMID 34165232)
- [the compound co-treated with NG-Nitroarginine Methyl Ester] results in increased ADP phosphatase activity, in Brain (PMID 32810514)
- the compound results in increased ADP phosphatase activity, in Brain (PMID 32810514)
- the compound results in increased ADP phosphatase activity, in Eye (PMID 32172062)
- [the compound results in increased positive regulation of hydrolase activity] which results in increased ADP phosphatase activity, in Penis (PMID 32428650)
- naringin inhibits the reaction [[the compound co-treated with NG-Nitroarginine Methyl Ester] results in increased ADP phosphatase activity], in Brain (PMID 32810514)
- naringin inhibits the reaction [the compound results in increased ADP phosphatase activity], in Brain (PMID 32810514)
- naringin inhibits the reaction [the compound results in increased ADP phosphatase activity], in Eye (PMID 32172062)
- naringin inhibits the reaction [[the compound results in increased positive regulation of hydrolase activity] which results in increased ADP phosphatase activity], in Penis (PMID 32428650)
- naringin inhibits the reaction [[NG-Nitroarginine Methyl Ester co-treated with the compound] results in increased ADP phosphatase activity], in Eye (PMID 32172062)
- naringin inhibits the reaction [[[NG-Nitroarginine Methyl Ester co-treated with the compound] results in increased positive regulation of hydrolase activity] which results in increased ADP phosphatase activity], in Penis (PMID 32428650)
- [[NG-Nitroarginine Methyl Ester co-treated with the compound co-treated with naringin] results in increased negative regulation of hydrolase activity] which results in decreased ADP phosphatase activity, in Penis (PMID 32428650)
- [NG-Nitroarginine Methyl Ester co-treated with the compound] results in increased ADP phosphatase activity, in Eye (PMID 32172062)
- [[NG-Nitroarginine Methyl Ester co-treated with the compound] results in increased positive regulation of hydrolase activity] which results in increased ADP phosphatase activity, in Penis (PMID 32428650)
- the compound affects adrenal gland development, in Adrenal Glands (PMID 24323913)
- the compound affects adult behavior (PMID 24857958)
- [the compound co-treated with Fructose] affects adult feeding behavior (PMID 31661889)
- the compound results in increased aerobic respiration, in Granulosa Cells, Cells, Cultured (PMID 30194976)
- 18alpha-glycyrrhetinic acid inhibits the reaction [the compound results in increased alkaline phosphatase activity], in Serum (PMID 39722417)
- [the compound co-treated with Dietary Fats] results in increased alkaline phosphatase activity, in Blood, Serum (PMID 35945320)
- the compound results in increased alkaline phosphatase activity, in Serum (PMID 26450347, 35890622, 39722417)
- the compound results in increased alkaline phosphatase activity, in Liver (PMID 31979393)
- the compound results in decreased ammonium homeostasis, in Serum (PMID 35648353)
- [the compound results in decreased ammonium homeostasis] which results in decreased abundance of Ammonium Compounds, in Serum (PMID 35648353)
- the compound inhibits the reaction [[4-nonylphenol results in increased negative regulation of peptidyl-threonine phosphorylation] which results in decreased AMP-activated protein kinase activity], in Testis (PMID 30228064)
- the compound results in decreased antioxidant activity, in Blood, Serum (PMID 37682394)
- Zinc Oxide inhibits the reaction [the compound results in decreased antioxidant activity], in Blood, Serum (PMID 37682394)
- the compound results in increased antral ovarian follicle growth, in Ovary (PMID 31424294)
- astaxanthine inhibits the reaction [the compound results in increased apoptotic chromosome condensation], in Kidney (PMID 36830956)
- astragaloside A inhibits the reaction [the compound results in increased apoptotic chromosome condensation], in Prefrontal Cortex (PMID 34434659)
- astragaloside A inhibits the reaction [the compound results in increased apoptotic chromosome condensation], in Corpus Striatum (PMID 34434659)
- [the compound co-treated with 4-nonylphenol] results in increased apoptotic chromosome condensation, in Testis, Spermatocytes (PMID 30228064)
- the compound results in increased apoptotic chromosome condensation, in Dentate Gyrus (PMID 34434659)
- the compound results in increased apoptotic chromosome condensation, in Corpus Striatum (PMID 34434659)
- the compound results in increased apoptotic chromosome condensation, in PC12 Cells (PMID 33582411)
- the compound results in increased apoptotic chromosome condensation, in Hepatocytes (PMID 37570835)
- the compound results in increased apoptotic chromosome condensation, in Kidney (PMID 36830956)
- [the compound results in increased apoptotic process] which results in increased apoptotic chromosome condensation, in PC12 Cells (PMID 33582411)
- Resveratrol inhibits the reaction [the compound results in increased apoptotic chromosome condensation], in Hepatocytes (PMID 37570835)
- Saponins inhibits the reaction [the compound results in increased apoptotic chromosome condensation], in Prefrontal Cortex (PMID 34434659)
- Saponins inhibits the reaction [the compound results in increased apoptotic chromosome condensation], in Corpus Striatum (PMID 34434659)
- the compound results in increased apoptotic nuclear changes, in Liver (PMID 28959593)
- 1,3-bis(4-hydroxyphenyl)-4-methyl-5-(4-(2-piperidinylethoxy)phenol)-1H-pyrazole inhibits the reaction [the compound results in increased apoptotic process], in Insulin-Secreting Cells, Cell Line, Tumor (PMID 35461094)
- 4-(2-phenyl-5,7-bis(trifluoromethyl)pyrazolo(1,5-a)pyrimidin-3-yl)phenol inhibits the reaction [the compound results in increased apoptotic process], in Insulin-Secreting Cells, Cell Line, Tumor (PMID 35461094)
- 4-(6-bromo-1,3-benzodioxol-5-yl)-3a,4,5,9b-3H-cyclopenta(c)quinoline inhibits the reaction [the compound results in increased apoptotic process], in Insulin-Secreting Cells, Cell Line, Tumor (PMID 35461094)
- Acetylcysteine inhibits the reaction [the compound results in increased apoptotic process], in Sertoli Cells (PMID 27189055)
- Acetylcysteine inhibits the reaction [the compound results in increased apoptotic process], in Insulin-Secreting Cells, Cell Line, Tumor (PMID 35461094, 35563431)
- astragaloside A inhibits the reaction [the compound results in increased apoptotic process], in Prefrontal Cortex (PMID 34434659)
- [the compound co-treated with indole-3-carbinol] results in increased apoptotic process, in Prostate (PMID 24257414)
- the compound promotes the reaction [Streptozocin results in increased apoptotic process], in Epididymis, Spermatozoa (PMID 35187753)
- the compound results in decreased apoptotic process, in Prostate, Epithelial Cells, Cells, Cultured (PMID 28928807)
- the compound results in decreased apoptotic process, in Prostate (PMID 32753632)
- the compound results in decreased apoptotic process, in Prefrontal Cortex (PMID 36442689)
- the compound results in increased apoptotic process, in Mesencephalon, Dopaminergic Neurons (PMID 16909604)
- the compound results in increased apoptotic process, in Sertoli Cells (PMID 24464975, 27189055)
- the compound results in increased apoptotic process, in Cells, Cultured (PMID 24464975)
- the compound results in increased apoptotic process, in Testis (PMID 24134786, 25461564, 27296223)
- the compound results in increased apoptotic process, in Spermatozoa (PMID 23788033)
- the compound results in increased apoptotic process, in Sertoli Cells, Cells, Cultured (PMID 25461909)
- the compound results in increased apoptotic process, in Cerebrum (PMID 25454643)
- the compound results in increased apoptotic process, in Prefrontal Cortex (PMID 34434659)
- the compound results in increased apoptotic process, in PC12 Cells (PMID 33582411)
- the compound results in increased apoptotic process, in CA1 Region, Hippocampal (PMID 32714078)
- the compound results in increased apoptotic process, in Epididymis, Spermatozoa (PMID 35187753)
- the compound results in increased apoptotic process, in Insulin-Secreting Cells, Cell Line, Tumor (PMID 35461094, 35563431)
- ESR1 protein affects the reaction [the compound results in increased apoptotic process], in Insulin-Secreting Cells, Cell Line, Tumor (PMID 35461094)
- ESR2 protein affects the reaction [the compound results in increased apoptotic process], in Insulin-Secreting Cells, Cell Line, Tumor (PMID 35461094)
- [Estradiol co-treated with the compound] results in decreased apoptotic process, in Seminiferous Tubules, Spermatocytes (PMID 27174447)
- Estradiol inhibits the reaction [the compound results in increased apoptotic process], in Insulin-Secreting Cells, Cell Line, Tumor (PMID 35461094)
- Fulvestrant inhibits the reaction [the compound results in increased apoptotic process], in Spermatozoa (PMID 23788033)
- Fulvestrant inhibits the reaction [the compound results in increased apoptotic process], in Insulin-Secreting Cells, Cell Line, Tumor (PMID 35461094, 35563431)
- [Genistein co-treated with the compound] affects apoptotic process, in Mammary Glands, Animal (PMID 24884420)
- [Genistein co-treated with the compound] results in decreased apoptotic process, in Mammary Glands, Animal (PMID 24884420)
- [Genistein co-treated with the compound] results in increased apoptotic process, in Mammary Glands, Animal (PMID 24884420)
- GPER1 protein affects the reaction [the compound results in increased apoptotic process], in Insulin-Secreting Cells, Cell Line, Tumor (PMID 35461094)
- Melatonin inhibits the reaction [the compound results in increased apoptotic process], in Cerebrum (PMID 25454643)
- NR4A1 protein inhibits the reaction [the compound results in increased apoptotic process], in PC12 Cells (PMID 33582411)
- Rosiglitazone inhibits the reaction [the compound results in increased apoptotic process], in Insulin-Secreting Cells, Cell Line, Tumor (PMID 35563431)
- Saponins inhibits the reaction [the compound results in increased apoptotic process], in Prefrontal Cortex (PMID 34434659)
- T 0070907 inhibits the reaction [the compound results in increased apoptotic process], in Insulin-Secreting Cells, Cell Line, Tumor (PMID 35563431)
- the compound results in increased arginase activity, in Eye (PMID 32172062)
- naringin inhibits the reaction [the compound results in increased arginase activity], in Eye (PMID 32172062)
- naringin inhibits the reaction [[NG-Nitroarginine Methyl Ester co-treated with the compound] results in increased arginase activity], in Eye (PMID 32172062)
- [NG-Nitroarginine Methyl Ester co-treated with the compound] results in increased arginase activity, in Eye (PMID 32172062)
- the compound results in decreased astrocyte development, in Frontal Lobe, Astrocytes (PMID 35560535)
- the compound results in decreased ATP biosynthetic process, in Liver (PMID 24768697)
- [the compound co-treated with NG-Nitroarginine Methyl Ester] results in increased ATP hydrolysis activity, in Brain (PMID 32810514)
- the compound results in decreased ATP hydrolysis activity, in Liver, Mitochondria (PMID 26450347)
- the compound results in increased ATP hydrolysis activity, in Brain (PMID 32810514)
- the compound results in increased ATP hydrolysis activity, in Eye (PMID 32172062)
- naringin inhibits the reaction [[the compound co-treated with NG-Nitroarginine Methyl Ester] results in increased ATP hydrolysis activity], in Brain (PMID 32810514)
- naringin inhibits the reaction [the compound results in increased ATP hydrolysis activity], in Brain (PMID 32810514)
- naringin inhibits the reaction [the compound results in increased ATP hydrolysis activity], in Eye (PMID 32172062)
- naringin inhibits the reaction [[NG-Nitroarginine Methyl Ester co-treated with the compound] results in increased ATP hydrolysis activity], in Eye (PMID 32172062)
- [NG-Nitroarginine Methyl Ester co-treated with the compound] results in increased ATP hydrolysis activity, in Eye (PMID 32172062)
- the compound results in decreased axonogenesis, in PC12 Cells (PMID 33582411)
- the compound affects behavior (PMID 37926988)
- the compound results in decreased behavior (PMID 35560535)
- [Diethylhexyl Phthalate co-treated with the compound] affects behavioral defense response (PMID 38152552)
- [[Diethylhexyl Phthalate co-treated with the compound] affects behavioral defense response] which results in decreased locomotion involved in locomotory behavior (PMID 38152552)
- the compound affects the reaction [[Drinking Water deficiency affects behavioral response to water deprivation] which affects the uptake of Sodium Chloride, Dietary] (PMID 35644309)
- the compound affects bile acid metabolic process, in Serum (PMID 33985639)
- [the compound affects bile acid metabolic process] which results in decreased abundance of Bile Acids and Salts, in Serum (PMID 33985639)
- astragaloside A inhibits the reaction [the compound affects blood vessel diameter maintenance], in Prefrontal Cortex, Blood Vessels (PMID 34434659)
- astragaloside A inhibits the reaction [the compound affects blood vessel diameter maintenance], in Dentate Gyrus, Blood Vessels (PMID 34434659)
- astragaloside A inhibits the reaction [the compound affects blood vessel diameter maintenance], in Corpus Striatum, Blood Vessels (PMID 34434659)
- the compound affects blood vessel diameter maintenance, in Prefrontal Cortex, Blood Vessels (PMID 34434659)
- the compound affects blood vessel diameter maintenance, in Dentate Gyrus, Blood Vessels (PMID 34434659)
- the compound affects blood vessel diameter maintenance, in Corpus Striatum, Blood Vessels (PMID 34434659)
- Saponins inhibits the reaction [the compound affects blood vessel diameter maintenance], in Prefrontal Cortex, Blood Vessels (PMID 34434659)
- the compound affects bone development, in Femur (PMID 28772150)
- the compound results in decreased bone development, in Bone and Bones (PMID 34097993)
- the compound affects brain development, in Hippocampus (PMID 24820113, 33441873)

Compound: bisphenol A (MeSH C006780)
